Protein: Bcl2 (BCL2, apoptosis regulator)
Species: Rattus norvegicus
Database: PhosphoSitePlus regulatory sites
Protein type: Apoptosis; Autophagy; Membrane protein, integral; Oncoprotein
UniProt: P49950

Modified sites with a known effect (1):
- S70 phosphorylation: RDTAARTsPLRPLVA | process: apoptosis, altered | PMID 14572466; 15994315
